EC 2.4.2.45: decaprenyl-phosphate phosphoribosyltransferase (BRENDA)
Reaction: trans,octacis-decaprenyl phosphate + 5-phospho-alpha-D-ribose 1-diphosphate = trans,octacis-decaprenylphospho-beta-D-ribofuranose 5-phosphate + diphosphate
Class: Transferases > Glycosyltransferases > Pentosyltransferases
Synonyms: -phospho-alpha-D-ribose-1-diphosphate:decaprenyl-phosphate 5-phosphoribosyltransferase, 5-phospho-alpha-D-ribose 1-pyrophosphate:decaprenyl phosphate 5-phosphoribosyltransferase, 5-phospho-alpha-D-ribose-1-diphosphate: decaprenyl-phosphate, 5-phospho-alpha-D-ribose-1-diphosphate: decaprenyl-phosphate 5-phosphoribosyltransferase, 5-phosphoribosyltransferase, cg3189, DPPR synthase, MSMEG 6401, Rv3806, Rv3806c
MetaCyc pathways: mycolyl-arabinogalactan-peptidoglycan complex biosynthesis

Huang, H.; Scherman, M.S.; DHaeze, W.; Vereecke, D.; Holsters, M.; Crick, D.C.; McNeil, M.R. Identification and active expression of the Mycobacterium tuberculosis gene encoding 5-phospho-alpha-D-ribose-1-diphosphate: decaprenyl-phosphate 5-phosphoribosyltransferase, the first enzyme committed to decaprenylphosphoryl-D-arabinose synthesis (2005), J. Biol. Chem., 280, 24539-24543.
Organisms: Mycobacterium tuberculosis
Protein: Rv3806c (P9WFR5)
Substrates and products: trans,octacis-decaprenyl phosphate + 5-phospho-alpha-D-ribose 1-diphosphate -> trans,octacis-decaprenylphospho-beta-D-ribofuranose 5-phosphate + diphosphate
Function: physiological function (the enzyme is essential for the growth of Mycobacterium tuberculosis)
Localisation: membrane
Subunits: x * 30000, SDS-PAGE; x * 33000, estimated from amino acid sequence
Molecular weight: 30000 Da (x * 30000, SDS-PAGE); 33000 Da (x * 33000, estimated from amino acid sequence)
Cloning: expressed in Escherichia coli ER2566 cells
Application: medicine (the enzyme is a good target for the development of tuberculosis drugs)
Names used: 5-phospho-alpha-D-ribose-1-diphosphate: decaprenyl-phosphate 5-phosphoribosyltransferase; DPPR synthase; Rv3806c

Huang, H.; Berg, S.; Spencer, J.S.; Vereecke, D.; DHaeze, W.; Holsters, M.; McNeil, M.R. Identification of amino acids and domains required for catalytic activity of DPPR synthase, a cell wall biosynthetic enzyme of Mycobacterium tuberculosis (2008), Microbiology, 154, 736-743.
Organisms: Corynebacterium glutamicum, Mycolicibacterium smegmatis, no activity in Azorhizobium caulinodans, Mycobacterium tuberculosis
Protein: Rv3806c (P9WFR5) [Mycobacterium tuberculosis]
Substrates and products: trans,octacis-decaprenyl phosphate + 5-phospho-alpha-D-ribose 1-diphosphate -> trans,octacis-decaprenylphospho-beta-D-ribofuranose 5-phosphate + diphosphate [Mycolicibacterium smegmatis, Corynebacterium glutamicum, Mycobacterium tuberculosis]
Localisation: plasma membrane [Mycolicibacterium smegmatis, Corynebacterium glutamicum, Mycobacterium tuberculosis]
Variants: A66F (inactive) [Mycobacterium tuberculosis]; D74A (inactive) [Mycobacterium tuberculosis]; D77A (inactive) [Mycobacterium tuberculosis]; D77E (15% activity compared to the wild type enzyme) [Mycobacterium tuberculosis]; D81A (inactive) [Mycobacterium tuberculosis]; E195A (17% activity compared to the wild type enzyme) [Mycobacterium tuberculosis]; F59A (94% activity compared to the wild type enzyme) [Mycobacterium tuberculosis]; F62A (72% activity compared to the wild type enzyme) [Mycobacterium tuberculosis]; H84L (15% activity compared to the wild type enzyme) [Mycobacterium tuberculosis]; N29A (18% activity compared to the wild type enzyme) [Mycobacterium tuberculosis]; N73A (inactive) [Mycobacterium tuberculosis]; N73Q (15% activity compared to the wild type enzyme) [Mycobacterium tuberculosis]; R192A (inactive) [Mycobacterium tuberculosis]; R201A (1% activity compared to the wild type enzyme) [Mycobacterium tuberculosis]; R22L (10% activity compared to the wild type enzyme) [Mycobacterium tuberculosis]; Y70A (inactive) [Mycobacterium tuberculosis]
Cloning: expressed in Escherichia coli BL21(DE3) cells [Mycolicibacterium smegmatis, Corynebacterium glutamicum, Mycobacterium tuberculosis]
Names used: 5-phospho-alpha-D-ribose-1-diphosphate: decaprenyl-phosphate [Mycolicibacterium smegmatis, Corynebacterium glutamicum, Mycobacterium tuberculosis]; 5-phosphoribosyltransferase [Mycolicibacterium smegmatis, Corynebacterium glutamicum, Mycobacterium tuberculosis]; cg3189 [Corynebacterium glutamicum]; DPPR synthase [Mycolicibacterium smegmatis, Corynebacterium glutamicum, Mycobacterium tuberculosis]; MSMEG 6401 [Mycolicibacterium smegmatis]; Rv3806c [Mycobacterium tuberculosis]

Cai, L.; Zhao, X.; Jiang, T.; Qiu, J.; Owusu, L.; Ma, Y.; Wang, B.; Xin, Y. Prokaryotic Expression, identification and bioinformatics analysis of the Mycobacterium tuberculosis Rv3807c gene encoding the putative enzyme committed to decaprenylphosphoryl-D-arabinose synthesis (2014), Indian J. Microbiol., 54, 46-51.
Organisms: Mycobacterium tuberculosis, Mycobacterium tuberculosis H37Rv
Protein: Rv3806c (P9WFR5) [Mycobacterium tuberculosis, Mycobacterium tuberculosis H37Rv]
Natural substrates and products: trans,octacis-decaprenyl phosphate + 5-phospho-alpha-D-ribose 1-diphosphate -> trans,octacis-decaprenylphospho-beta-D-ribofuranose 5-phosphate + diphosphate [Mycobacterium tuberculosis, Mycobacterium tuberculosis H37Rv]
Names used: 5-phosphoribose-1-diphosphate: decaprenyl-phosphate 5-phosphoribosyltransferase [Mycobacterium tuberculosis]; Rv3806c [Mycobacterium tuberculosis]

Safi, H.; Lingaraju, S.; Amin, A.; Kim, S.; Jones, M.; Holmes, M.; McNeil, M.; Peterson, S.N.; Chatterjee, D.; Fleischmann, R.; Alland, D. Evolution of high-level ethambutol-resistant tuberculosis through interacting mutations in decaprenylphosphoryl-alpha-D-arabinose biosynthetic and utilization pathway genes (2013), Nat. Genet., 45, 1190-1197.
Organisms: Mycobacterium tuberculosis
Protein: Rv3806c (P9WFR5)
Natural substrates and products: trans,octacis-decaprenyl phosphate + 5-phospho-alpha-D-ribose 1-diphosphate -> trans,octacis-decaprenylphospho-beta-D-ribofuranose 5-phosphate + diphosphate
Inhibitors (-): ethambutol
Variants: A35E (the mutant is associated with high-level ethambutol resistance and increases decaprenylphosphoryl-beta-D-arabinose levels); G165C (the mutant is associated with high-level ethambutol resistance and increases decaprenylphosphoryl-beta-D-arabinose levels)
Names used: 5-phospho-alpha-FS18 D-ribose-1-diphosphate:decaprenyl-phosphate 5-phosphoribosyltransferase; DPPR synthase; Rv3806; ubiA

He, L.; Wang, X.; Cui, P.; Jin, J.; Chen, J.; Zhang, W.; Zhang, Y. UbiA (Rv3806c) encoding DPPR synthase involved in cell wall synthesis is associated with ethambutol resistance in Mycobacterium tuberculosis (2015), Tuberculosis, 95, 149-154.
Organisms: Mycobacterium tuberculosis, Mycobacterium tuberculosis H37Rv
Protein: Rv3806c (P9WFR5) [Mycobacterium tuberculosis, Mycobacterium tuberculosis H37Rv]
Natural substrates and products: trans,octacis-decaprenyl phosphate + 5-phospho-alpha-D-ribose 1-diphosphate -> trans,octacis-decaprenylphospho-beta-D-ribofuranose 5-phosphate + diphosphate [Mycobacterium tuberculosis, Mycobacterium tuberculosis H37Rv]
Function: physiological function (overexpression of the wild type enzyme leads to increased resistance to ethambutol in Mycobaterium tuberculosis) [Mycobacterium tuberculosis]
Localisation: membrane [Mycobacterium tuberculosis]
Variants: F176L (the mutation is associated with ethambutol resistance) [Mycobacterium tuberculosis]; K174T (the mutation is associated with ethambutol resistance) [Mycobacterium tuberculosis]; W175C (the mutation is associated with ethambutol resistance) [Mycobacterium tuberculosis]
Names used: DPPR synthase [Mycobacterium tuberculosis]; Rv3806c [Mycobacterium tuberculosis]; ubiA [Mycobacterium tuberculosis]